Intracellular trafficking of EAAT3
Excitatory Amino Acid Transporters in Physiology and Disorders of the Central Nervous System. Anna R. Malik, et al. Int J Mol Sci. 2019 Nov;20(22):5671. PMC6888459, F3

Intracellular trafficking of EAAT3. Newly synthesized EAAT3 moves via the biosynthetic pathway from the endoplasmic reticulum (ER) through the Golgi compartments to the plasma membrane (exocytic route, green arrows). From the cell surface, EAAT3 is constitutively endocytosed and directed through early endosomes (EE) and recycling endosomes (RE) back to the plasma membrane (recycling route, red arrows). Alternatively, internalized EAAT3 may be directed from EE to late endosomes (LE) and further to lysosomes (Lys) for proteolytic degradation (blue arrows). Proteins involved in promoting (+) or inhibiting (−) EAAT3 trafficking are indicated at the respective translocation steps.

Possible Homo sapiens genes, matched automatically to the figure's text: PDZK1, NUMB, SORCS2
Possible Mus musculus genes, matched automatically to the figure's text: Pdzk1, Numb, Sorcs2
